Pathway figure: Redox-Relevant Aspects of the Extracellular Matrix and Its Cellular Contacts via Integrins
Paper: Redox-Relevant Aspects of the Extracellular Matrix and Its Cellular Contacts via Integrins. Johannes A. Eble, et al. Antioxid Redox Signal. 2014 May 1;20(13):1977-1993. PMC3993061, FIG. 2.
Text mining of the figure suggests these Homo sapiens genes: PDHA2, HMOX2, PIK3R3, PDHA1, DLAT, DLD, PIK3CB, PIK3CD, PIK3R5, AKT2, PDHX, PIK3R4, PDK4, PIK3R6, PIK3CG, PIK3CA, PDHB, AKT3, AKT1

Caption: Cell contacts with the ECM affect the production of ROS. Detachment of cells from their ECM substratum and ECM deprivation, along with a lack of growth factors, decreases the activity of PI3K and consequently of protein kinase Akt. Transcription factors, repressed by Akt, are activated and upregulate the expression of PDK, especially PDK4, which phosphorylates/inactivates PDH. Together, with a diminished uptake of nutrients, glucose (Glc) and glutamine (Gln), this exacerbates fuel deprivation for the citric acid cycle and hence, a shortage of ATP. Likewise, lack of fuel for the PPP reduces the concentration of NADPH, which serves as reducing and scavenging agent for H2O2 and other ROS. To compensate the low levels of ATP and NADPH, peroxisomal FA degradation by FAO is likely turned on with a concomitant release of additional H2O2, which further increases the redox potential of ECM-deprived cells. The metabolic effect of ECM deprivation resulting in increased ROS production has recently been reviewed by Grassian et al. (). PI3K, phosphatidyl-inositol-3-kinase; PDK, pyruvate dehydrogenase kinases; PDH, pyruvate dehydrogenase; PPP, pentose phosphate pathway; FA, fatty acid; FAO, fatty acid oxidase.
